Pathway: isopentenyl diphosphate biosynthesis via DXP pathway
Organism: Shigella flexneri serotype 5b (strain 8401)

Class: Isoprenoid biosynthesis

Sub-pathway: isopentenyl diphosphate from 1-deoxy-D-xylulose 5-phosphate
Step 2 of 6: 2-C-methyl-D-erythritol 4-phosphate cytidylyltransferase, gene ispD (SFV_2751), UniProt Q0T1H8, EC 2.7.7.60
  2-C-methyl-D-erythritol 4-phosphate + CTP + H(+) = 4-CDP-2-C-methyl-D-erythritol + diphosphate [RHEA:13429]
  Evidence for the pathway: by sequence model
Step 3 of 6: 4-diphosphocytidyl-2-C-methyl-D-erythritol kinase, gene ispE (SFV_1222), UniProt Q0T5I7, EC 2.7.1.148
  4-CDP-2-C-methyl-D-erythritol + ATP = 4-CDP-2-C-methyl-D-erythritol 2-phosphate + ADP + H(+) [RHEA:18437]
  Function: Catalyzes the phosphorylation of the position 2 hydroxy group of 4-diphosphocytidyl-2C-methyl-D-erythritol.
  Evidence for the pathway: by sequence model
Step 4 of 6: 2-C-methyl-D-erythritol 2,4-cyclodiphosphate synthase, gene ispF (SFV_2752), UniProt Q0T1H7, EC 4.6.1.12
  4-CDP-2-C-methyl-D-erythritol 2-phosphate = 2-C-methyl-D-erythritol 2,4-cyclic diphosphate + CMP [RHEA:23864]
  Cofactors: a divalent metal cation
  Evidence for the pathway: by sequence model
Step 5 of 6: 4-hydroxy-3-methylbut-2-en-1-yl diphosphate synthase (flavodoxin), gene ispG (SFV_2562), UniProt Q0T204, EC 1.17.7.3
  (2E)-4-hydroxy-3-methylbut-2-enyl diphosphate + oxidized [flavodoxin] + H2O + 2 H(+) = 2-C-methyl-D-erythritol 2,4-cyclic diphosphate + reduced [flavodoxin] [RHEA:43604]
  Cofactors: [4Fe-4S] cluster
  Evidence for the pathway: by sequence model
Step 6 of 6: 4-hydroxy-3-methylbut-2-enyl diphosphate reductase, gene ispH (SFV_0023), UniProt Q0T8G5, EC 1.17.7.4
  isopentenyl diphosphate + 2 oxidized [2Fe-2S]-[ferredoxin] + H2O = (2E)-4-hydroxy-3-methylbut-2-enyl diphosphate + 2 reduced [2Fe-2S]-[ferredoxin] + 2 H(+) [RHEA:24488]
  dimethylallyl diphosphate + 2 oxidized [2Fe-2S]-[ferredoxin] + H2O = (2E)-4-hydroxy-3-methylbut-2-enyl diphosphate + 2 reduced [2Fe-2S]-[ferredoxin] + 2 H(+) [RHEA:24825]
  Cofactors: [4Fe-4S] cluster
  Function: Catalyzes the conversion of 1-hydroxy-2-methyl-2-(E)-butenyl 4-diphosphate (HMBPP) into a mixture of isopentenyl diphosphate (IPP) and dimethylallyl diphosphate (DMAPP). Acts in the terminal step of the DOXP/MEP pathway for isoprenoid precursor biosynthesis.
  Evidence for the pathway: by sequence model
